Organism: Mycobacteriaceae
Source: RegPrecise 3
Regulator type: Transcription factor
Genomes: Mycobacterium marinum M (2 genes); Mycobacterium avium 104 (2 genes)
Most common sites: TATGTACTAGTACATA, TATGTACTAGGACAAA, TTTGTCCTAGTACATA

Regulated gene orthologs, most conserved first:
- pdxO (Pyridoxamine 5'-phosphate oxidase-related, FMN-binding): 2 of 2 genomes (MMAR_2375, MAV_3215)
- pdxW (Predicted transcriptional regulator of pyridoxine metabolism, GntR/MocR family): 2 of 2 genomes (MMAR_2376, MAV_3214)

Regulog: PdxW - Mycobacteriaceae
Biological process: Pyridoxine/pyridoxal homeostasis
Regulator family: GntR/MocR
